Organism: Arabidopsis thaliana
Source: AraCyc 15.0

Reactions in order:
1. NAD+ + (S)-malate => NADH + CO2 + pyruvate (EC 1.1.1.38, 1.1.1.39)
   enzyme: NAD-dependent malate dehydrogenase (decarboxylating), encoded by NAD-ME2 (AT4G00570.1) + NAD-ME1 (AT2G13560.1); activated by acetyl-CoA, succinate, phosphoenolpyruvate, oxaloacetate, fumarate, coenzyme A, fructose 1,6-bisphosphate, 2-oxoglutarate; Km (S)-malate 2700 µM, NAD+ 550 µM; located in mitochondrion; evidence: experimental, PMID 18223148, 20133948
   enzyme: malate dehydrogenase (oxaloacetate-decarboxylating), encoded by AT1G52680.1, AT4G13560.1; evidence: computational
   enzyme: NAD-dependent malate dehydrogenase (decarboxylating), encoded by NAD-ME1 (AT2G13560.1); activated by oxaloacetate, fumarate, 2-oxoglutarate, succinate; Km (S)-malate 3000 µM, NAD+ 500 µM; located in mitochondrion; evidence: experimental, PMID 18223148
   enzyme: NAD-dependent malate dehydrogenase (decarboxylating), encoded by NAD-ME2 (AT4G00570.1); activated by 2-oxoglutarate, phosphoenolpyruvate, acetyl-CoA, fructose 1,6-bisphosphate, coenzyme A; inhibited by pyruvate (uncompetitive), succinate, fumarate, NADH (competitive), CO2; Km (S)-malate 3000 µM, NAD+ 500 µM; evidence: experimental, PMID 18223148, 20528775
   follows step 10
2. pyruvate + coenzyme A + NAD+ => acetyl-CoA + CO2 + NADH (EC 1.2.1)
   no enzyme is linked to this step in the database
3. oxaloacetate + acetyl-CoA + H2O => H+ + citrate + coenzyme A (EC 2.3.3.16, 2.3.3.1)
   enzyme: citrate synthase, encoded by AT2G42790.1, AT3G58750.1; located in peroxisome; evidence: computational, experimental, PMID 15923350
   enzyme: citrate synthase, encoded by AT3G60100.2; evidence: computational
   enzyme: citrate synthase, encoded by AT2G44350.2; located in mitochondrion; evidence: experimental, PMID 10427772
   enzyme: AT2G11270.1, encoded by AT2G11270.1; evidence: computational
   enzyme: citrate (Si)-synthase, encoded by AT3G58740.1; evidence: computational
   follows step 11
4. citrate <=> cis-aconitate + H2O (EC 4.2.1.3)
   enzyme: aconitase, encoded by ACO1 (AT4G35830.1), ACO2 (AT4G26970.1), ACO3 (AT2G05710.1); evidence: computational, experimental, PMID 17013749
   enzyme: aconitate hydratase, encoded by AT5G54950.1; evidence: computational
5. cis-aconitate + H2O <=> D-threo-isocitrate (EC 4.2.1.3)
   enzyme: aconitase, encoded by ACO2 (AT4G26970.1), ACO1 (AT4G35830.1); evidence: experimental, PMID 17013749
   enzyme: aconitate hydratase, encoded by AT5G54950.1; evidence: computational
   enzyme: aconitase, encoded by ACO3 (AT2G05710.1); evidence: computational, experimental, PMID 17013749
6. NAD+ + D-threo-isocitrate => NADH + CO2 + 2-oxoglutarate (EC 1.1.1.286, 1.1.1.41)
   enzyme: NAD+-dependent isocitrate dehydrogenase regulatory subunit, encoded by IDH-II (AT2G17130.1), IDH-I (AT4G35260.1); located in mitochondrion; evidence: computational, experimental, PMID 17468208, 16527867
   enzyme: NAD+-dependent isocitrate dehydrogenase catalytic subunit, encoded by IDH-V (AT5G03290.1); located in mitochondrion; evidence: computational, experimental, PMID 17468208, 16527867
   enzyme: NAD+-dependent isocitrate dehydrogenase regulatory subunit, encoded by IDH-III (AT4G35650.1); located in mitochondrion; evidence: computational, experimental, PMID 16527867
   enzyme: NAD+-dependent isocitrate dehydrogenase catalytic subunit, encoded by IDH-VI (AT3G09810.1); located in mitochondrion; evidence: computational, experimental, PMID 16527867
   enzyme: isocitrate dehydrogenase (NAD+), encoded by AT1G32480.1; evidence: computational
   enzyme: NAD+-dependent isocitrate dehydrogenase, encoded by IDH-V (AT5G03290.1) + IDH-II (AT2G17130.1); located in mitochondrion; evidence: experimental, PMID 16527867
7. 2-oxoglutarate + coenzyme A + NAD+ => succinyl-CoA + CO2 + NADH (EC 1.2.1.105)
   no enzyme is linked to this step in the database
8. succinyl-CoA + ADP + phosphate <=> succinate + coenzyme A + ATP (EC 6.2.1.5)
   enzyme: succinate-CoA ligase (ADP-forming), encoded by AT5G23250.1, AT5G08300.1, AT2G20420.1; evidence: computational
9. succinate [in] + a ubiquinone => an ubiquinol + fumarate [in] (EC 1.3.5.1; location: mitochondrial lumen)
   enzyme: succinate dehydrogenase (ubiquinone), encoded by SDH2-2 (AT5G40650.1), SDH1-1 (AT5G66760.1); evidence: computational
   enzyme: succinate dehydrogenase (ubiquinone), encoded by SDH6 (AT1G08480.1), SDH8 (AT2G46390.1), SDH5 (AT1G47420.1), SDH7A (AT3G47833.1); located in mitochondrial membrane; evidence: computational
   enzyme: succinate:ubiquinone oxidoreductase, encoded by SDH1-1 (AT5G66760.1) + SDH2-2 (AT5G40650.1) + SDH3-2 (AT4G32210.1) + SDH4 (AT2G46505.1) + SDH5 (AT1G47420.1) + SDH6 (AT1G08480.1) + SDH7A (AT3G47833.1) + SDH8 (AT2G46390.1); activated by an ubiquinol, ATP; inhibited by oxaloacetate, thenoyl trifluoro acetone; located in mitochondrial inner membrane; evidence: experimental, PMID 12374303
   enzyme: succinate dehydrogenase (ubiquinone), encoded by SDH4 (AT2G46505.1), SDH2-1 (AT3G27380.1), SDH2-3 (AT5G65165.1); evidence: curator inference
   enzyme: succinate dehydrogenase (ubiquinone), encoded by SDH7B (AT5G62575.2); located in mitochondrial inner membrane; evidence: computational
   enzyme: succinate:quinone oxidoreductase, encoded by AT4G32208.1; evidence: computational
   enzyme: succinate dehydrogenase, encoded by SDH3-1 (AT5G09600.1); evidence: experimental, PMID 15604729
   enzyme: succinate dehydrogenase, encoded by SDH1-2 (AT2G18450.1), SDH3-2 (AT4G32210.1); evidence: curator inference
10. fumarate + H2O => (S)-malate (EC 4.2.1.2)
   enzyme: fumarase, encoded by FUM2 (AT5G50950.1); evidence: experimental, PMID 20202172
   enzyme: fumarate hydratase, encoded by FUM1 (AT2G47510.1); located in mitochondrion; evidence: computational
11. (S)-malate + NAD+ <=> H+ + oxaloacetate + NADH (EC 1.1.1.37)
   enzyme: malate dehydrogenase, encoded by PMDH2 (AT5G09660.4), PMDH1 (AT2G22780.1); located in peroxisome; evidence: computational
   enzyme: malate dehydrogenase, encoded by c-NAD-MDH1 (AT1G04410.1), c-NAD-MDH3 (AT5G56720.1), c-NAD-MDH2 (AT5G43330.1), AT3G53910.1; evidence: computational
   enzyme: malate dehydrogenase, encoded by PMDH1 (AT2G22780.1); located in peroxisome; evidence: computational, experimental, PMID 17376163
   enzyme: malate dehydrogenase (NAD), gene not recorded; evidence: experimental, PMID 9774405. Note: A NAD-MDH activity was detected in chloroplasts purified from either spinach or Arabidopsis [PMID 9774405]. The enzyme activity was not regulated by redox, i.e. incubation with dithiothreitol.
   enzyme: malate dehydrogenase (NAD), encoded by pNAD-MDH (AT3G47520.1); located in chloroplast; evidence: experimental, PMID 9774405. Note: A NAD-MDH activity was detected in chloroplasts purified from either spinach or Arabidopsis [PMID 9774405]. The enzyme activity was not regulated by redox, i.e. incubation with dithiothreitol. A cDNA clone of the Arabidopsis enzyme was isolated.
   enzyme: malate dehydrogenase, encoded by mMDH1 (AT1G53240.1), mMDH2 (AT3G15020.1); located in mitochondrion; evidence: computational
   enzyme: malate dehydrogenase, encoded by mMDH1 (AT1G53240.1); located in mitochondrion; evidence: experimental, PMID 9774405, 20876337
   enzyme: malate dehydrogenase, encoded by cyMDH; Km oxaloacetate 3230 µM, NADH 390 µM; kcat oxaloacetate 2027 /s; evidence: experimental, PMID 15388227. Note: A cDNA of a wheat cytosolic malate dehydrogenase was isolated and expressed in E.coli. The recombinant enzyme was then purified and characterized. The calculated Kcat/Km indicated that the forward reaction (malate oxidation, OAA synthesis) in the cytosol is very low, about 28-fold lower than the reverse reaction (OAA reduction, malate synthesis) [PMID 15388227].  The enzyme activity was NAD+/NADH-specific. No detected activity was observed when either NADP+ or NADPH was added [PMID 15388227].
   enzyme: AT2G22780.1, encoded by PMDH1 (AT2G22780.1); located in peroxisome; evidence: computational
   enzyme: malate dehydrogenase, encoded by mMDH2 (AT3G15020.1); located in mitochondrion; evidence: computational, experimental, PMID 20876337
   enzyme: malate dehydrogenase, encoded by pNAD-MDH (AT3G47520.1); located in chloroplast; evidence: computational, experimental, PMID 9774405
   enzyme: malate dehydrogenase, encoded by PMDH2 (AT5G09660.4); located in peroxisome; evidence: experimental, PMID 17376163, 9774405
   enzyme: malate dehydrogenase, gene not recorded; evidence: experimental, PMID 11773530. Note: When adding malate into purified wheat mitochondria, an efflux of oxaloacetate was observed indicating of malate oxidation by a mitochondrial MDH [PMID 11773530].
   enzyme: malate dehydrogenase (NAD), encoded by cMDH; Km oxaloacetate 421 µM, NADH 37 µM, NAD+ 363 µM, (S)-malate 3710 µM; evidence: experimental, PMID 9721676. Note: Little information on plant cytosolic MDH is known. cDNA of a cytosolic MDH was isolated from alfafa. The cDNA was expressed in E. coli and the recombinant protein purified and assayed [PMID 9721676]. The enzyme specificity constant (Kcat/Km) was calculated for the forward and reverse reactions and indicated a 5-fold higher specificity for malate synthesis. This is different from the wheat cytosolic MDH which was indicated to have a 28-fold higher specificity for malate synthesis [PMID 15388227].
   enzyme: AT3G47520.1, encoded by pNAD-MDH (AT3G47520.1); located in chloroplast; evidence: computational
   enzyme: AT5G09660.4, encoded by PMDH2 (AT5G09660.4); located in peroxisome; evidence: computational
   enzyme: AT3G53910.1, encoded by AT3G53910.1; evidence: computational
   enzyme: malate dehydrogenase, encoded by pNAD-MDH (AT3G47520.1); located in chloroplast; evidence: computational

Genes (49): NAD-ME2, NAD-ME1, AT1G52680, UNE15, CSY3, CSY5, ATCS, AT2G11270, CSY2, CSY1, ACO1, ACO2, AT5G54950, ACO3, IDH2, IDH-V, IDH-III, IDH-VI, IDH1, IDH-IV, AT5G23250, AT5G08300, AT2G20420, SDH2-2, SDH6, SDH1-1, SDH3-2, SDH4, SDH5, SDH7, SDH8, AT4G32208, SDH3-1, SDH1-2, SDH2-1, SDH2-3, FUM2, FUM1, PMDH2, c-NAD-MDH1, PMDH1, c-NAD-MDH3, MDH, mMDH1, cyMDH, c-NAD-MDH2, mMDH2, AT3G53910, cMDH

Pathway name: TCA cycle variation V (plant)

Identifier: PWYQT-4481
Synonyms: TCA; TCA cycle -- aerobic respiration; tricarboxylic acid cycle; citric acid cycle
Pathway class: TCA cycle
Linked pathways: pyruvate -> glycolysis IV (plant cytosol)
Evidence: experimental
References: PMID 18223148, 20133948, 20528775, 16659908, 4337262, 7294802, 4318476

Summary:
General Background

The TCA pathway is a catabolic pathway of aerobic respiration. It generates energy and reducing power. Respiration is an ATP-generating process in which compounds act as electron donors through a chain of electron transfer to electron acceptors. Aerobic respiration uses oxygen as the final acceptor. Anaerobic respiration uses several organic compounds as acceptors such as fumarate, nitrate and hydrogen. During the chain of electron transfer, protons (H+) are transported outside the cytoplasmic membrane, generating a proton motive force (PMF). Upon passage of protons back into the cytoplasm, the PMF energy is captured as ATP, catalyzed by a multisubunit ATPase [PMID 15134745].

 About This Pathway 

One of the main differences between the eukaryotic TCA cycles (including the one described in this pathway) and the prokaryotic TCA cycle I (prokaryotic) is that the later contains an alternative route between (S)-malate and oxaloacetate, catalyzed by the enzyme malate:quinone oxidoreductase (EC 1.1.99.16). That enzyme is found in some bacteria, but is absence from most eukaryotes, in which the reaction is catalyzed only by the mitochondrial malate dehydrogenase (EC 1.1.1.37).

Another difference concerns the enzyme isocitrate dehydrogenase. Prokaryotes possess only an isocitrate dehydrogenase (NADP-dependent) form, which supports both respiration via the TCA cycle and glutamate biosynthesis for anabolic reactions. Eukaryotes, on the other hand, have two types of the enzyme - NADP-dependent forms (EC 1.1.1.42) and NAD-dependent forms (EC 1.1.1.41). It has been shown that the NADP-dependent enzymes are involved primarily in glutamate biosynthesis, while the NAD-dependent enzymes are involved in respiration [PMID 2198251].

This pathway has an additional reaction which distinguishes it from the standard eukaryotic TCA cycle. In the other eukaryotic pathway, and also shown here, (S)-malate can cycle through the pathway first by being transformed into oxaloacetate and then citrate through the activities of malate dehydrogenase and citrate synthase. The acetyl-CoA that is used by citrate synthase is typically assumed to be derived from pyruvate that comes from glycolysis. However, in this pathway variant, the NAD-dependent malic enzymes provide an alternative source of pyruvate via oxidative decarboxylation of (S)-malate [PMID 18223148, 20528775, 7294802]. The (S)-malate is shown here as being derived from the TCA cycle, however, it can also enter the pathway from vacuolar (S)-malate reserves [PMID 18223148, 20528775]. Experiments in corn suggest that this alternative source of TCA intermediates may be especially important under conditions of high energy demand when pyruvate transport is limiting. Under these circumstances, malate can be rapidly transported into the mitochondria and can replenish pyruvate supplies [PMID 16659908]. In animal mitochondria, exogenous malate is not readily oxidized [PMID 7294802].
